A KEGG ortholog group

Reactions catalysed
S-Adenosyl-L-methionine + Nicotinamide + H+ <=> S-Adenosyl-L-homocysteine + 1-Methylnicotinamide (R01269)

Pathways
Nicotinate and nicotinamide metabolism (map00760)
Metabolic pathways (map01100)

Functional classification
KEGG Orthology (KO) > Brite Hierarchies > Protein families: genetic information processing > Chromosome and associated proteins
Enzymes > 2. Transferases > 2.1  Transferring one-carbon groups > 2.1.1  Methyltransferases > 2.1.1.1  this ortholog
Chromosome and associated proteins > Eukaryotic type > Histone modification proteins > Other histone modification proteins

This ortholog is nicotinamide N-methyltransferase.
KEGG ortholog K00541
Symbol: NNMT
EC: 2.1.1.1

Genes in model organisms
Homo sapiens (human): NNMT
Mus musculus (house mouse): Nnmt
Caenorhabditis elegans (nematode): anmt-1, anmt-3
Rattus norvegicus (rat): Nnmt
Danio rerio (zebrafish): zgc:64002

Cross-references
COG: COG0500
GO: 0008112

References
Aksoy S et al. Human liver nicotinamide N-methyltransferase. cDNA cloning, expression, and biochemical characterization. J Biol Chem 269:14835-40 (1994) PMID:8182091
